Transport of inorganic cations/anions and amino acids/oligopeptides (SBML model, repository LucaSforza/sbml2sim) (part 4 of 5)

Organism: Homo sapiens
Publication: PMID 19164095, PMID 16461757, PMID 12734757, PMID 12845533, PMID 12739168, PMID 12759754, PMID 17693766, PMID 18400693, PMID 18195086, PMID 18690016, PMID 16955105, PMID 17581921
Annotated as: Reactome R-HSA-425393, GO:0006811

Teleologically, one might argue that inorganic cation and anion transport would be evolutionarily among the oldest transport functions. Eight families comprise the group that transports exclusively inorganic cations and anions across membranes : SLC4 plays a pivotal role in mediating Na+ - and/or Cl- -dependent transport of basic anions [e.g. HCO3-, (CO3)2-] in various tissues and cell types (in addition to pH regulation, specific members of this family also contribute to vectorial trans-epithelial base transport in several organ systems including the kidney, pancreas, and eye) (Pushkin A and Kurtz I, 2006); SLC8 is a group of Na+/Ca2+ exchangers (SLC8A1 is involved in cardiac contractility) (Quednau BD et al, 2004); SLC24 is a group of Na+/Ca2+ or Na+/K+ exchangers (Altimimi HF and Schnetkamp PP, 2007); SLC9 comprises Na+/H+ exchanger proteins involved in the electroneutral exchange of sodium ion and protons (Orlowski J and Grinstein S, 2004); SLC12 functions as Na+, K+ and Cl- ion electroneutral symporters (Hebert SC et al, 2004); SLC26 is the trans-epithelial multifunctional anion (e.g. sulfate, oxalate, HCO-, Cl-) exchanger family, important in cartilage development, production of thyroid hormone, sound amplification in the cochlea etc (Sindic A et al, 2007; Dorwart MR et al, 2008; Ashmore J, 2008). SLC34 is an important Type II Na+/(HPO4)2- symporter (Forster IC et al, 2006; Virkki LV et al, 2007); SLC20 was originally identified as a viral receptor, and functions as a Type III Na+/(H2PO4)- symporter (Collins JF et al, 2004; Virkki LV et al, 2007). Eight SLC gene families are involved in the transport of amino acids and oligopeptides.

24. Group 3 - Selective Cl- transport: Cl- [extracellular region] [extracellular region] => Cl- [cytosol] [cytosol]
   catalyst: SLC26 chloride transporters [plasma membrane] [plasma membrane]
   Reactome R-HSA-427570, GO:0005254, PMID 11829495, PMID 15591059, PMID 11834742, PMID 17673510
   Group 3 members (SLC26A7 and 9) function as ion channels. SLC26A7 encodes an ion channel which is abundantly expressed in medullary collecting duct cells of the kidney, high endothelial venule enothelial cells (HEVEC) and gastric parietal cells (Vincourt JB et al, 2002; Lohi H et al, 2002). SLC26A9 encodes an ion channel which is predominantly expressed on the lumenal side of the bronchiolar and alveolar epithelium of lung (Lohi H et al, 2002). Both these ion channels appear to transport Cl- without cotransport of HCO3- (Kim KH et al, 2005; Dorwart MR et al, 2007).
25. Sulfate is exported to the cytosol in exchange for dicarboxylate: SO4(2-) [mitochondrial matrix] [mitochondrial matrix] + MAL [cytosol] [cytosol] => SO4(2-) [cytosol] [cytosol] + MAL [mitochondrial matrix] [mitochondrial matrix]
   catalyst: SLC25A10 [mitochondrial inner membrane] [mitochondrial inner membrane]
   Reactome R-HSA-1614546, GO:0005310, PMID 10585886, PMID 4441366
   Sulfate leaves the mitochondrion with the help of the dicarboxylate carrier, via antiport with malate (Crompton et al. 1974, Fiemont et al. 1999)
26. SLC7A11-mediated exchange of extracellular cysteine and cytosolic glutamate: Cys [extracellular region] [extracellular region] + L-Glu [cytosol] [cytosol] => L-Glu [extracellular region] [extracellular region] + L-Cys [cytosol] [cytosol]
   catalyst: SLC7A11:SLC3A2 heterodimer [plasma membrane] [plasma membrane]
   Reactome R-HSA-378513, GO:0015171, PMID 11417227, PMID 15151999
   SLC7A11 as a heterodimer with SLC3A2 in the plasma membrane mediates the exchange of glutamate and cysteine. Under physiological conditions, cytosolic glutamate concentrations are high and cysteine concentrations are low, so glutamate is exported and cysteine imported. SLC7A11 is widely expressed in the body (Bassi et al. 2001; Gasol et al. 2004).
27. SLC7A9:SLC3A1 exchanges L-Arg, CySS-, L-Lys for L-Leu: L-Arg, CySS-, L-Lys [extracellular region] [extracellular region] + L-Leu [cytosol] [cytosol] => L-Arg, CySS-, L-Lys [cytosol] [cytosol] + L-Leu [extracellular region] [extracellular region]
   catalyst: SLC7A9:SLC3A1 [plasma membrane] [plasma membrane]
   Reactome R-HSA-379432, GO:0015171, PMID 11318953
   SLC7A9 as a heterodimer with SLC3A1 in the plasma membrane mediates the exchange of arginine (L-Arg), lysine (L-Lys), or cystine (CySS-) for leucine (L-Leu) and other neutral amino acids. The physiological concentrations of these amino acids favor neutral amino acid export and arginine/lysine/cystine import. Defects in SLC7A9 and SLC3A1 cause cystinuria. In the body, this transport process is prominent in the kidney (Mizoguchi et al. 2001).
28. SLC7A2, isoform A (CAT-2A)-mediated uptake of cationic amino acids: L-Arg, L-Lys, L-Orn [extracellular region] [extracellular region] => L-Arg, L-Lys, L-Orn [cytosol] [cytosol]
   catalyst: SLC7A2-2 [plasma membrane] [plasma membrane]
   Reactome R-HSA-375790, GO:0015171, PMID 18195088, PMID 9174363
   SLC7A2, isoform A, mediates the uptake of cationic amino acids across the plasma membranes of non-epithelial cells (Broer 2008; Closs et al. 1997).
29. SLC17A6,7,8 exchange cytosolic L-Glu for synaptic vesicle H+: L-Glu [cytosol] [cytosol] + H+ [synaptic vesicle] [synaptic vesicle] => H+ [cytosol] [cytosol] + L-Glu [synaptic vesicle] [synaptic vesicle]
   catalyst: SLC17A6,7,8 [synaptic vesicle membrane] [synaptic vesicle membrane]
   Reactome R-HSA-428052, GO:0005313, PMID 8632143, PMID 11698620, PMID 12151341
   There are two classes of glutamate transporters; the excitatory amino acid transporters (EAATs) which depend on an electrochemical gradient of Na+ ions and vesicular glutamate transporters (VGLUTs) which don't. Together, these transporters uptake and release glutamate to mediate this neurotransmitter's excitatory signal and are part of the glutamate-gluatamine cycle.Three members of the SLC17A gene family (7, 6 and 8) encode VGLUTs 1-3 respectively (Ni et al. 1996, Takamori et al. 2001, Takamori et al. 2002 respectively). VGLUT1 (brain-specific Na+-dependent phopshate transporter, BNPI) and VGLUT2 (differentiation-associated Na+-dependent phosphate transporter, DNPI) were identified first and originally characterized as phosphate transporters. However, they are localized to synaptic vesicl
30. Na+-driven Cl-/HCO3- exchanger transport: Cl- [cytosol] [cytosol] + H+ [cytosol] [cytosol] + HCO3- [extracellular region] [extracellular region] + Na+ [extracellular region] [extracellular region] => HCO3- [cytosol] [cytosol] + Na+ [cytosol] [cytosol] + Cl- [extracellular region] [extracellular region] + H+ [extracellular region] [extracellular region]
   catalyst: Na+-driven Cl-/HCO3- exchanger proteins [plasma membrane] [plasma membrane]
   Reactome R-HSA-425577, GO:0005452, PMID 18319254, PMID 10362779
   Two genes encode Na+-dependent Cl-/HCO3- exchangers; SLC4A8 (NDCBE1) and 10 (NCBE). SLC4A8 (NDCBE1) encodes a exchanger protein which mediates Na+:HCO3- transport with a stoichiometry of 1:2:1 (Na+/HCO3-/Cl-). This protein is highly expressed in brain and spine and moderately expressed in trachea, thyroid, and kidney (Amlal H et al, 1999). SLC4A10 (NCBE, NBCn2) encodes a Na+-driven Cl-/HCO3- exchanger protein (Parker MD et al, 2008). It transports extracellular Na+ and HCO3- into cells in exchange for intracellular Cl- and H+, thus raising the intracellular pH.
31. SLC25A1 transports di-/tri-peptides and peptide-like drugs: H+ [extracellular region] [extracellular region] + Di-peptides/tri-peptides [extracellular region] [extracellular region] => Di-peptides/tri-peptides [cytosol] [cytosol] + H+ [cytosol] [cytosol]
   catalyst: SLC15A1 [plasma membrane] [plasma membrane]
   Reactome R-HSA-427998, GO:0015333, PMID 9299407, PMID 7896779, PMID 12905028, PMID 23506874, PMID 18713951, PMID 25400580
   SLC15A1 imports di-, tri-peptides and some peptide-like substances across the apical membrane of intestinal (duodenum, jejunum and ileum), kidney and bile duct epithelial cells, as well as into lysosomes. As a proton is cotransported, the process depends on membrane potential. SLC15A1 is a member of the proton-coupled oligopeptide transporter family (SLC15) (Liang R et al, 1995; Saito H et al, 1997; Knutter et al., 2008; reviewed in Daniel and Kottra, 2004; Smith et al., 2013). For a general discussion of diffusion of lipophilic drugs through the apical membrane's phospholipid bilayer see Kell and Oliver, 2014.
32. SLC1A1,2,3,6,7 cotransport L-Glu,L-Asp,D-Asp,H+,3Na+ from extracellular region to cytosol: K+ [cytosol] [cytosol] + H+ [extracellular region] [extracellular region] + 3 Na+ [extracellular region] [extracellular region] + L-Glu,L-Asp,D-Asp [extracellular region] [extracellular region] => 3 Na+ [cytosol] [cytosol] + H+ [cytosol] [cytosol] + K+ [extracellular region] [extracellular region] + L-Glu,L-Asp,D-Asp [cytosol] [cytosol]
   catalyst: SLC1A1-3,6,7 [plasma membrane] [plasma membrane]
   Reactome R-HSA-428015, GO:0005314, PMID 7859077, PMID 7521911, PMID 16116111, PMID 7791878, PMID 9108121
   There are two classes of glutamate transporters; the excitatory amino acid transporters (EAATs) which depend on an electrochemical gradient of Na+ ions and vesicular glutamate transporters (VGLUTs) which are proton-dependent. Together, these transporters uptake and release glutamate to mediate this neurotransmitter's excitatory signal and are part of the glutamate-gluatamine cycle.The SLC1 gene family includes five high-affinity glutamate transporters encoded by SLC1, 2, 3, 6 and 7. These transporters can mediate transport of L-Glutamate, L-Aspartate and D-Aspartate with cotransport of 3 Na+ ions and H+ and antiport of a K+ ion. This mechanism allows glutamate into cells against a concentration gradient. This is a crucial factor in the protection of neurons against glutamate excitotoxicity
33. SLC34A1,2 cotransports Pi, 3Na+ from extracellular region to cytosol: Pi [extracellular region] [extracellular region] + 3 Na+ [extracellular region] [extracellular region] => 3 Na+ [cytosol] [cytosol] + Pi [cytosol] [cytosol]
   catalyst: SLC34A1,2 [plasma membrane] [plasma membrane]
   Reactome R-HSA-427656, GO:0005436, PMID 8327470, PMID 10329428, PMID 12324554, PMID 16960801, PMID 10198426, PMID 12379267
   SLC34A1 encodes Na+/Pi cotransporter (NaPi-IIa) which is expressed in the kidney in the renal proximal tubule (Magagnin et al. 1993). SLC34A2 encodes NaPi-IIb which is abundantly expressed in lung and to a lesser degree in tissues of epithelial origin including small intestine, pancreas, prostate, and kidney (Field et al. 1999). In the lung, SLC34A2 is expressed only in alveolar type II cells, which are responsible for surfactant production, so it is proposed that it uptakes liberated phosphate from the alveolar fluid for surfactant production. Both NaPi-IIa and NaPi-IIb cotransport inorganic phosphate (Pi) with three Na+ ions (electrogenic transport) (Forster et al. 1999, 2002).Defects in SLC34A1 are the cause of hypophosphatemic nephrolithiasis/osteoporosis type 1 (NPHLOP1) (Prie et al.
34. SLC38A5-mediated uptake of glutamine, histidine, asparagine, and serine: ligands of SLC38A5 [extracellular region] [extracellular region] + H+ [cytosol] [cytosol] + Na+ [extracellular region] [extracellular region] => ligands of SLC38A5 [cytosol] [cytosol] + Na+ [cytosol] [cytosol] + H+ [extracellular region] [extracellular region]
   catalyst: SLC38A5 [plasma membrane] [plasma membrane]
   Reactome R-HSA-352182, GO:0015171, PMID 11243884
   SLC38A5 (SN2), associated with the plasma membrane, mediates the uptake of asparagine, glutamine, histidine, serine and, with lower efficiency, alanine and glycine. Indirect assays suggest that amino acid uptake is coupled to the uptake of sodium ion(s) and the export of H+. Northern blotting experiments indicate gene expression in brain and stomach, and at lower levels in liver, lung, and intestine (Nakanishi et al. 2001).
35. SLC7A8-mediated uptake of neutral amino acids: ligands of SLC7A8 [extracellular region] [extracellular region] => ligands of SLC7A8 [cytosol] [cytosol]
   catalyst: SLC7A8:SLC3A2 heterodimer [plasma membrane] [plasma membrane]
   Reactome R-HSA-352191, GO:0015171, PMID 10391915, PMID 15918515
   SLC7A8, complexed with SLC3A2 in the plasma membrane, mediates the uptake of neutral amino acids. The process is Na+-independent and not coupled to H+ transport. As measured by Northern blotting SLC7A8 is widely expressed in the body. In situ hybridization studies indicate that the gene product is abundant in kidney proximal tubules (Pineda et al. 1999; Park et al. 2005)
36. SLC8A1,2,3 exchange 3Na+ for Ca2+: Ca2+ [cytosol] [cytosol] + 3 Na+ [extracellular region] [extracellular region] => 3 Na+ [cytosol] [cytosol] + Ca2+ [extracellular region] [extracellular region]
   catalyst: SLC8A1,2,3 [plasma membrane] [plasma membrane]
   stimulator: SRI [sarcoplasmic reticulum membrane] [sarcoplasmic reticulum membrane]
   inhibitor: CALM1 [cytosol] [cytosol]
   Reactome R-HSA-425661, GO:0005432, PMID 1374913, PMID 8021246, PMID 12406570, PMID 20298697, PMID 26421717
   The sodium/calcium exchangers 1, 2 and 3 (SCL8A1,2,3 aka NCX1,2,3) belong to one of three families that control Ca2+ flux across the plasma membrane or intracellular compartments. They extrude Ca2+ from the cell, using the electrochemical gradient of Na+ as it flows into the cell. One Ca2+ is exchanged for three Na+. During this electrogenic exchange, the membrane potential is altered. SLC8A1, 2, 3 play a minor role during phase 2, since they begin to restore ion concentrations. The high concentration of intracellular calcium starts contraction of those cells, which is sustained in the plateau phase. SLC8A1 has a ubiquitous expression profile (highest expression in heart, brain and kidney) and was originally cloned and characterized from human cardiac muscle (Komuro et al. 1992). Both SLC8
37. SLC26A11 transports SO4(2-) from extracellular region to cytosol: SO4(2-) [extracellular region] [extracellular region] => SO4(2-) [cytosol] [cytosol]
   catalyst: SLC26A11 [plasma membrane] [plasma membrane]
   Reactome R-HSA-8875871, GO:0015116, PMID 12626430
   Lymphocytes migrate from the blood into most secondary lymphoid organs and chronically inflamed tissues through high endothelial venules (HEV). HEV endothelial cells (HEVECs) incorporate large amounts of sulfate into sialomucin-type counter-receptors for the lymphocyte-homing receptor L-selectin. Sulfate uptake into HEVECs is mediated by two functionally-distinct classes of sulfate transporters: Na+-coupled transporters and sulfate/anion exchangers. Sodium-independent sulfate anion transporter SLC26A11 is targeted to the cell membrane and displays Na+-independent sulfate transport activity. SLC26A11 is expressed in kidney, brain and placenta and at lower levels in other tissues (Vincourt et al. 2003).
38. SLC25A26 exchanges cytosolic AdoMet for mitochondrial AdoHcy: AdoHcy [mitochondrial matrix] [mitochondrial matrix] + AdoMet [cytosol] [cytosol] => AdoHcy [cytosol] [cytosol] + AdoMet [mitochondrial matrix] [mitochondrial matrix]
   catalyst: SLC25A26 [mitochondrial inner membrane] [mitochondrial inner membrane]
   Reactome R-HSA-8855062, GO:0000095, PMID 14674884, PMID 26522469
   SLC25A26 (S-adenosylmethionine mitochondrial carrier protein) associated with the inner mitochondrial membrane mediates the exchange of cytosolic AdoMet (S-adenosylmethionine) for mitochondrial AdoHcy (S-adenosylhomocysteine). The substrate specificity and countertransport function of SLC25A26 were established from studies of liposomes reconstituted with purified protein in vitro (Agrimi et al. 2004). SLC25A26 mutations that disrupt transport activity have been identified in patients with defects of mitochondrial function, consistent with a requirement for AdoMet uptake from the cytosol to support mitochondrial methylation reactions (Kishita et al. 2015).
39. SLC25A1 exchanges CIT and MAL: CIT [mitochondrial matrix] [mitochondrial matrix] + MAL [cytosol] [cytosol] => MAL [mitochondrial matrix] [mitochondrial matrix] + CIT [cytosol] [cytosol]
   catalyst: SLC25A1 [mitochondrial inner membrane] [mitochondrial inner membrane]
   Reactome R-HSA-75849, GO:0015142, PMID 19787704, PMID 23393310, PMID 29031613, PMID 37209873, PMID 35842872, PMID 37051670
   SLC25A1, in the inner mitochondrial membrane, mediates the exchange of mitochondrial citrate for cytosolic malate (Gnoni et al., 2009; reviewed in Zara et al., 2022). Mutations in SLC25A1 can cause neonatal-onset encephalopathy (D2L2AD, MIM:615182; Edvarson et al., 2013; Majd et al., 2018; reviewed by Zara et al., 2023) and a form of congenital myasthenic syndrome (CMS23, MIM:618197; Chaouch et al., 2014). SLC25A1 citrate export together with acetyl-CoA production by ACLY are sometimes referred to as the citrate-malate shuttle (for a review see Guo et al., 2023).
40. SLC7A5:SLC3A2 transports neutral amino acids from extracellular region to cytosol: ligands of SLC7A5 [extracellular region] [extracellular region] => ligands of SLC7A5 [cytosol] [cytosol]
   catalyst: SLC7A5:SLC3A2 [plasma membrane] [plasma membrane]
   Reactome R-HSA-352232, GO:1902475, GO:0015179, PMID 10049700, PMID 10391915, PMID 18262359
   SLC7A5, complexed with SLC3A2 in the plasma membrane, mediates the uptake of neutral amino acids. The process is Na+-independent and not coupled to H+ transport. As measured by Northern blotting SLC7A5 is widely expressed in the body. In situ hybridization studies indicate that the gene product is widely expressed in the body but not in the kidney (Pineda et al. 1999; Prasad et al. 1999, Vumma et al. 2008).
41. SLC1A4-mediated exchange of extracellular serine for cytosolic alanine, threonine, or cysteine: alanine, serine, threonine, or cysteine [cytosol] [cytosol] + Na+ [cytosol] [cytosol] + L-Ser [extracellular region] [extracellular region] + Na+ [extracellular region] [extracellular region] => alanine, serine, threonine, or cysteine [extracellular region] [extracellular region] + Na+ [cytosol] [cytosol] + L-Ser [cytosol] [cytosol] + Na+ [extracellular region] [extracellular region]
   catalyst: SLC1A4 [plasma membrane] [plasma membrane]
   Reactome R-HSA-352347, GO:0015171, PMID 8910405, PMID 8101838, PMID 8340364
   SLC1A4, associated with the plasma membrane, mediates the exchange of serine and an extracellular sodium ion for a cytosolic sodium ion and any one of the four amino acids alanine, serine, threonine, or cysteine (Zerangue and Kavanaugh 1996).
42. SLC7A7:SLC3A2 exchanges L-Arg for L-Leu, Na+ across the plasma membrane: L-Arg [cytosol] [cytosol] + L-Leu [extracellular region] [extracellular region] + Na+ [extracellular region] [extracellular region] => L-Arg [extracellular region] [extracellular region] + Na+ [cytosol] [cytosol] + L-Leu [cytosol] [cytosol]
   catalyst: SLC7A7:SLC3A2 heterodimer [plasma membrane] [plasma membrane]
   Reactome R-HSA-379415, GO:0015171, PMID 9878049
   SLC7A7 as a heterodimer with SLC3A2 in the plasma membrane mediates the exchange of arginine (L-Arg) for leucine (L-Leu) and a sodium ion (Na+). The physiological concentrations of arginine and leucine are expected to favor arginine export. By the criterion of Northern blotting, SLC7A6 is predominantly expressed in the kidney (Pfeiffer et al. 2000).
43. SLC1A4-mediated exchange of extracellular alanine for cytosolic serine, threonine, or cysteine: alanine, serine, threonine, or cysteine [cytosol] [cytosol] + Na+ [cytosol] [cytosol] + L-Ala [extracellular region] [extracellular region] + Na+ [extracellular region] [extracellular region] => alanine, serine, threonine, or cysteine [extracellular region] [extracellular region] + Na+ [cytosol] [cytosol] + L-Ala [cytosol] [cytosol] + Na+ [extracellular region] [extracellular region]
   catalyst: SLC1A4 [plasma membrane] [plasma membrane]
   Reactome R-HSA-352364, GO:0015171, PMID 8910405, PMID 8101838, PMID 8340364
   SLC1A4, associated with the plasma membrane, mediates the exchange of alanine and an extracellular sodium ion for a cytosolic sodium ion and any one of the four amino acids alanine, serine, threonine, or cysteine (Zerangue and Kavanaugh 1996).
44. SLC17A5 cotransports Neu5Ac, H+ from lysosomal lumen to cytosol: H+ [lysosomal lumen] [lysosomal lumen] + Neu5Ac [lysosomal lumen] [lysosomal lumen] => Neu5Ac [cytosol] [cytosol] + H+ [cytosol] [cytosol]
   catalyst: SLC17A5 [lysosomal membrane] [lysosomal membrane]
   Reactome R-HSA-428585, GO:0015538, PMID 11751519, PMID 10581036, PMID 10947946
   SLC17A5 encodes a lysosomal sialic acid transporter, Sialin (AST, membrane glycoprotein HP59) (Verheijen et al. 1999, Fu et al. 2001). SLC17A5 exports sialic acid (N-acetylneuraminic acid, Neu5Ac) which is derived from the degradation of glycoconjugates. This export is dependent on the proton electrochemical gradient across the lysosomal membrane. SLC17A5 is present in the pathological tumor vasculature of the lung, breast, colon, and ovary, but not in the normal vasculature, suggesting that the protein may be critical to pathological angiogenesis. Sialin is not expressed in a variety of normal tissues, but is significantly expressed in human fetal lung. Defects in SLC17A5 cause Salla disease (SD) and infantile sialic acid storage disorder (ISSD aka N-acetylneuraminic acid storage disease,
45. SLC38A4 (ATA3)-mediated uptake of arginine and lysine: ligands of SLC38A4 [extracellular region] [extracellular region] => ligands of SLC38A4 [cytosol] [cytosol]
   catalyst: SLC38A4 [plasma membrane] [plasma membrane]
   Reactome R-HSA-352136, GO:0015171, PMID 11342143
   SLC38A4 (ATA3), associated with the plasma membrane, mediates the sodium-independent uptake of arginine and lysine. SLC38A4 was first identified on the basis of its similarity to SLC38A1 and SLC38A2. Like those two transporters, it can mediate the sodium-dependent uptake of neutral amino acids in cultured cells transfected with an expression vector, but it does so very inefficiently and its role, if any, in neutral amino acid uptake in vivo is unclear. By Northern blotting, SLC38A4 is abundant in liver and undetectable in all other tissues tested, including heart, placenta, kidney, and intestine (Hatanaka et al. 2001).
46. SLC6A15-mediated amino acid uptake: ligands of SLC6A15 [extracellular region] [extracellular region] + Na+ [extracellular region] [extracellular region] => Na+ [cytosol] [cytosol] + ligands of SLC6A15 [cytosol] [cytosol]
   catalyst: SLC6A15 [plasma membrane] [plasma membrane]
   Reactome R-HSA-352059, GO:0015171, PMID 16226721
   SLC6A15, associated with the plasma membrane, mediates the uptake of a broad range of amino acids plus a sodium ion, transporting branched-chain amiono acids and methionine most efficiently. The human protein is expressed in the brain (Takanaga et al. 2005).
47. SLC7A6 (y+LAT2)-mediated exchange of extracellular leucine for cytosolic arginine: L-Arg [cytosol] [cytosol] + L-Leu [extracellular region] [extracellular region] + Na+ [extracellular region] [extracellular region] => L-Arg [extracellular region] [extracellular region] + Na+ [cytosol] [cytosol] + L-Leu [cytosol] [cytosol]
   catalyst: SLC7A6:SLC3A2 heterodimer [plasma membrane] [plasma membrane]
   Reactome R-HSA-379426, GO:0015171, PMID 10903140
   SLC7A6 as a heterodimer with SLC3A2 in the plasma membrane mediates the exchange of arginine for leucine and a sodium ion. The physiological concentrations of arginine and leucine are expected to favor arginine export. By the criterion of Northern blotting, SLC7A6 is expressed in a variety of tissues (Broer et al. 2000).
48. SLC6A14 cotransports SLC6A14 ligands, Cl-, 2Na+ from extracellular region to cytosol: Cl- [extracellular region] [extracellular region] + SLC6A14 ligands [extracellular region] [extracellular region] + 2 Na+ [extracellular region] [extracellular region] => Cl- [cytosol] [cytosol] + 2 Na+ [cytosol] [cytosol] + SLC6A14 ligands [cytosol] [cytosol]
   catalyst: SLC6A14 [plasma membrane] [plasma membrane]
   Reactome R-HSA-375487, GO:0015171, PMID 10446133, PMID 18599538
   SLC6A14, associated with the plasma membrane, mediates the uptake of multiple basic and nonpolar amino acids as well as beta-alanine. Uptake of one amino acid molecule is accompanied by uptake of two sodium ions and a chloride ion. As assessed by Northern blotting, SLC6A14 is expressed at high levels in lung but only at low levels, if at all, in intestine or kidney (Sloan and Mager 1999, Anderson et al. 2008).
49. SLC12A3 binds SLC12A3 inhibitors: SLC12A3 inhibitors [extracellular region] [extracellular region] + SLC12A3 [plasma membrane] [plasma membrane] => SLC12A3:SLC12A3 inhibitors [plasma membrane] [plasma membrane]
   Reactome R-HSA-9725706, PMID 13785791, PMID 29667175, PMID 20528637
   The SLC12A3 gene encodes the thiazide-sensitive sodium-chloride cotransporter. In the distal convoluted tubules of the kidney, SLC12A3 is the major mediator of sodium and chloride reabsorption in the apical membrane of the mammalian distal convoluted tubule and contributes to general electrolyte homeostasis in the body.Distal convoluted tubule diuretics are primarily used to treat hypertension (Wright et al. 2018). They inhibit SLC12A3 causing the body to release NaCl and water into the lumen, thereby increasing the amount of urine produced each day. This reduces water load in the body, contributing to the lowering of blood pressure and swelling (Winer et al. 1961, review Duarte and Cooper-DeHoff 2011). Thiazide diuretics (eg. chlorothiazide, cyclothiazide, diazoxide) and thiazide-like diu
50. SLC25A18,22 import L-Glu, H+: L-Glu [cytosol] [cytosol] + H+ [cytosol] [cytosol] => H+ [mitochondrial matrix] [mitochondrial matrix] + L-Glu [mitochondrial matrix] [mitochondrial matrix]
   catalyst: SLC25A18,A22 [mitochondrial inner membrane] [mitochondrial inner membrane]
   Reactome R-HSA-8875623, GO:0005280, PMID 11897791, PMID 15592994, PMID 34679360
   Mitochondrial glutamate carriers 1 and 2 (SLC25A22, GC1, and SLC25A18, GC2) belong to the mitochondrial carrier family of transport proteins that shuttle substrates, metabolites, and cofactors through the mitochondrial membrane, connecting the cytosol to the mitochondrial matrix. Glutamate (Glu) can be co-transported with H+ via SLC25A18 and SLC25A22, located on the inner mitochondrial membrane (Fiermonte et al., 2002). Defects in SLC25A22 can cause early infantile epileptic encephalopathy 3 (EIEE3; MIM:609304), a severe neonatal epilepsy characterized by very early onset, erratic and fragmentary myoclonus. With no treatment available, children with EIEE3 die within 1 or 2 years of birth or survive in a vegetative state (Molinari et al., 2005; reviewed in Spoto et al., 2021).